Glycosyltransferase Reactions
KEGG BRITE hierarchy br08203

Glucosyltransferase reactions
R06264  Glc a1-2 Glc [KO:K03850] [PATH:rn00510]
R03118  Glc a1-3 Glc [KO:K00706] [PATH:rn00500]
R06263  Glc a1-3 Glc [KO:K03849] [PATH:rn00510]
R00292  Glc a1-4 Glc [KO:K00693] [PATH:rn00500]
R06184  Glc a1-6 Glc
R06018  Glc b1-3 Glc
R01994  Glc a1-2 Gal [KO:K03276] [PATH:rn00540]
R01994  Glc a1-2 Gal [KO:K03279] [PATH:rn00540]
R06262  Glc a1-3 Man [KO:K03848] [PATH:rn00510]
R01497  Glc b1- Cer [KO:K00720] [PATH:rn00600]
R01005  Glc b1- P-Dol [KO:K00729] [PATH:rn00510]
R01240  Glc b1- Phenol
R02689  Glc 1-3 1,2-diacylglycerol [KO:K03429] [PATH:rn00561]

Galactosyltransferase reactions
R01997  Gal a1-3 Glc [KO:K03278] [PATH:rn00540]
R03354  Gal b1-4 Glc [KO:K07553] [PATH:rn00600]
R06067  Gal b1-4 Glc [KO:K00704]
R05978  Gal a1-3 Gal [KO:K00743] [PATH:rn00602]
R06029  Gal a1-3 Gal [KO:K00709] [PATH:rn00602]
R06168  Gal a1-3 Gal [KO:K00709] [PATH:rn00601]
R06169  Gal a1-3 Gal [KO:K00743] [PATH:rn00601]
R06190  Gal a1-3 Gal [KO:K00709] [PATH:rn00602]
R05960  Gal a1-4 Gal [KO:K01988] [PATH:rn00603]
R04469  Gal a1-6 Gal [PATH:rn00561]
R04472  Gal a1-6 Gal [PATH:rn00561]
R05927  Gal b1-3 Gal [KO:K00734] [PATH:rn00532]
R06006  Gal b1-3 GlcNAc [KO:K07819 K07820 K03877] [PATH:rn00601]
R05903  Gal b1-4 GlcNAc [PATH:rn00603]
R05977  Gal b1-4 GlcNAc [KO:K07966 K07967 K07968 K07969] [PATH:rn00602]
R05989  Gal b1-4 GlcNAc [KO:K00708] [PATH:rn00510]
R06021  Gal b1-4 GlcNAc [PATH:rn00602]
R06033  Gal b1-4 GlcNAc [PATH:rn00602]
R07628  Gal b1-4 GlcNAc [KO:K09905][PATH:rn00512]
R07617  Gal b1-4 GlcNAc [KO:K07969 K09905 K07966]
R05908  Gal b1-3 GalNAc [KO:K00731 K09653] [PATH:rn00512]
R05941  Gal b1-3 GalNAc [KO:K00715] [PATH:rn00604]
R05948  Gal b1-3 GalNAc [KO:K00715] [PATH:rn00604]
R05953  Gal b1-3 GalNAc [KO:K00715] [PATH:rn00604]
R05956  Gal b1-3 GalNAc [KO:K00715] [PATH:rn00604]
R05964  Gal b1-3 GalNAc [KO:K03877] [PATH:rn00603]
R06192  Gal b1-3 GalNAc [PATH:rn00602]
R01500  Gal b1- Cer [PATH:rn00600]
R01928  Gal b1- sphingosine [PATH:rn00600]
R02691  Gal b1-3 1,2-diacylglycerol [KO:K03715] [PATH:rn00561]
R05926  Gal b1-4 Xyl [KO:K00733] [PATH:rn00532]

Mannosyltransferase reactions
R05922  Man a1-2 Man [KO:K05286] [PATH:rn00563]
R06127  Man a1-2 Man [KO:K03844] [PATH:rn00510]
R06128  Man a1-2 Man [KO:K03844] [PATH:rn00510]
R06259  Man a1-2 Man [KO:K03846] [PATH:rn00510]
R06261  Man a1-2 Man [KO:K03846] [PATH:rn00510]
R07129  Man a1-2 Man [KO:K08098] [PATH:rn00563]
R05973  Man a1-3 Man [KO:K03843] [PATH:rn00510]
R06258  Man a1-3 Man [KO:K03845] [PATH:rn00510]
R05921  Man a1-6 Man [KO:K07542] [PATH:rn00563]
R06238  Man a1-6 Man [KO:K03843] [PATH:rn00510]
R06260  Man a1-6 Man [KO:K03847] [PATH:rn00510]
R06986  Man a1-6 Man [KO:K05528]
R05972  Man b1-4 GlcNAc [KO:K03842] [PATH:rn00510]
R05919  Man a1-4 GlcN [KO:K05284 K07451] [PATH:rn00563]
R01009  Man b1- P-Dol [KO:K00721] [PATH:rn00510]
R07620  Man a1- Ser/Thr [KO:K00728]

Fucosyltransferase reactions
R05968  Fuc a1-2 Gal [KO:K00718] [PATH:rn00603]
R06024  Fuc a1-2 Gal [KO:K00718] [PATH:rn00602]
R06027  Fuc a1-2 Gal [KO:K00718] [PATH:rn00602]
R06031  Fuc a1-2 Gal [KO:K00718] [PATH:rn00602]
R06035  Fuc a1-2 Gal [KO:K00718] [PATH:rn00602]
R06041  Fuc a1-2 Gal [KO:K00718] [PATH:rn00602]
R06156  Fuc a1-2 Gal [KO:K00718] [PATH:rn00601]
R06170  Fuc a1-2 Gal [KO:K00718] [PATH:rn00601]
R05904  Fuc a1-3 GlcNAc [KO:K03663] [PATH:rn00603]
R06015  Fuc a1-3 GlcNAc [KO:K00753]
R06025  Fuc a1-3 GlcNAc [KO:K00716 K07632 K07633 K07634 K03663] [PATH:rn00602]
R06038  Fuc a1-3 GlcNAc [KO:K00716 K07632 K07633 K07634 K03663] [PATH:rn00602]
R06075  Fuc a1-3 GlcNAc [KO:K00716 K07632 K07633 K07634 K07635] [PATH:rn00602]
R06076  Fuc a1-3 GlcNAc [KO:K00716 K07632 K07633 K07634 K03663] [PATH:rn00602]
R06095  Fuc a1-3 GlcNAc [KO:K00716 K07632 K07633 K07634 K03663] [PATH:rn00602]
R06155  Fuc a1-4 GlcNAc [KO:K00716] [PATH:rn00601]
R06162  Fuc a1-4 GlcNAc [KO:K00716] [PATH:rn00601]
R06163  Fuc a1-4 GlcNAc [KO:K00716] [PATH:rn00601]
R06164  Fuc a1-4 GlcNAc [KO:K00716] [PATH:rn00601]
R06165  Fuc a1-4 GlcNAc [KO:K00716] [PATH:rn00601]
R05988  Fuc a1-6 GlcNAc [KO:K00717] [PATH:rn00510]

N-Acetylglucosaminyltransferase reactions
R01996  GlcNAc a1-2 Glc [KO:K03280] [PATH:rn00540]
R07131  GlcNAc a1-4 Gal [KO:K08251]
R05975  GlcNAc b1-3 Gal [KO:K00741 K07970 K07971] [PATH:rn00602]
R05971  GlcNAc b1-3 Gal [KO:K03766] [PATH:rn00601 rn00602]
R07615  GlcNAc b1-3 Gal [KO:K09664]
R07616  GlcNAc b1-3 Gal [KO:K09664]
R06189  GlcNAc b1-6 Gal [KO:K00742] [PATH:rn00602]
R05983  GlcNAc b1-2 Man [KO:K00726] [PATH:rn00510]
R05985  GlcNAc b1-2 Man [KO:K00736] [PATH:rn00510]
R07619  GlcNAc b1-2 Man [KO:K09666]
R05986  GlcNAc b1-4 Man [KO:K00737] [PATH:rn00510]
R05987  GlcNAc b1-4 Man [KO:K00738] [PATH:rn00510]
R05992  GlcNAc b1-4 Man [PATH:rn00510]
R05991  GlcNAc b1-6 Man [KO:K00744 K09661] [PATH:rn00510]
R07622  GlcNAc b1-6 Man [KO:K00744 K09661]
R07623  GlcNAc b1-6 Man [KO:K09661]
R07624  GlcNAc b1-6 Man [KO:K09661]
R07625  GlcNAc b1-6 Man [KO:K09661]
R07621  GlcNAc b1-6 Man [KO:K09661]
R05970  GlcNAc b1-4 GlcNAc [KO:K07432] [PATH:rn00510]
R06028  GlcNAc b1-4 GlcNAc [KO:K00698]
R05909  GlcNAc b1-3 GalNAc [KO:K00739] [PATH:rn00512]
R05902  GlcNAc b1-6 GalNAc [PATH:rn00603]
R05910  GlcNAc b1-6 GalNAc [KO:K00740] [PATH:rn00512]
R05912  GlcNAc b1-6 GalNAc [KO:K00727 K09662 K09663] [PATH:rn00512]
R05915  GlcNAc b1-6 GalNAc [KO:K00740 K09662] [PATH:rn00512]
R05930  GlcNAc a1-4 GlcA [KO:K02369 K02370] [PATH:rn00534]
R05936  GlcNAc a1-4 GlcA [KO:K02368 K02370] [PATH:rn00534]
R05916  GlcNAc a1-6 Ino [KO:K03857 K03858 K03859 K03860 K03861] [PATH:rn00563]
R05032  GlcNAc b1-4 MurNAc [KO:K02563] [PATH:rn00550]
R05662  GlcNAc b1-4 MurNAc [KO:K02563] [PATH:rn00550]
R05969  GlcNAc - PP-Dol [KO:K01001] [PATH:rn00510]
R05976  GlcNAc b1- Asn [KO:K00730] [PATH:rn00510]

N-Acetylgalactosaminyltransferase reactions
R06167  GalNAc a1-3 Gal [KO:K00709] [PATH:rn00601]
R06187  GalNAc a1-3 Gal [KO:K00709] [PATH:rn00602]
R06191  GalNAc a1-3 Gal [KO:K00709] [PATH:rn00602]
R06193  GalNAc a1-3 Gal [KO:K00709] [PATH:rn00602]
R06197  GalNAc a1-3 Gal [KO:K00709] [PATH:rn00602]
R06198  GalNAc a1-3 Gal [PATH:rn00602]
R05962  GalNAc b1-3 Gal [KO:K00719] [PATH:rn00603]
R05939  GalNAc b1-4 Gal [KO:K00725] [PATH:rn00604]
R05946  GalNAc b1-4 Gal [KO:K00725] [PATH:rn00604]
R05952  GalNAc b1-4 Gal [KO:K00725] [PATH:rn00604]
R05938  GalNAc b1-4 Gal [KO:K00725] [PATH:rn00604]
R07609  GalNAc b1-4 Gal [KO:K09655]
R07614  GalNAc b1-3 GlcNAc [KO:K09654]
R07610  GalNAc b1-4 GlcNAc [KO:K09656 K09657]
R07611  GalNAc b1-4 GlcNAc [KO:K09656 K09657]
R05965  GalNAc a1-3 GalNAc [KO:K00722] [PATH:rn00603]
R05929  GalNAc b1-4 GlcA [KO:K00746] [PATH:rn00532]
R05932  GalNAc b1-4 GlcA [KO:K00747] [PATH:rn00532]
R05907  GalNAc a1- Ser/Thr [KO:K00710 K09667] [PATH:rn00512]

Glucuronyltransferase reactions
R05928  GlcA b1-3 Gal [KO:K00735] [PATH:rn00532]
R05931  GlcA b1-3 GalNAc [KO:K03419] [PATH:rn00532]
R05935  GlcA b1-4 GlcNAc [KO:K02366 K02367] [PATH:rn00534]

Sialyltransferase reactions
R03468  Neu5Ac a2-3 Gal [PATH:rn00561]
R05913  Neu5Ac a2-3 Gal [KO:K00780 K03368] [PATH:rn00512]
R05937  Neu5Ac a2-3 Gal [KO:K03370] [PATH:rn00604]
R05942  Neu5Ac a2-3 Gal [KO:K00780 K03368] [PATH:rn00604]
R05945  Neu5Ac a2-3 Gal [KO:K03376] [PATH:rn00604]
R05949  Neu5Ac a2-3 Gal [KO:K00780 K03368] [PATH:rn00604]
R05954  Neu5Ac a2-3 Gal [KO:K00780 K03368] [PATH:rn00604]
R05957  Neu5Ac a2-3 Gal [KO:K00780 K03368] [PATH:rn00604]
R05967  Neu5Ac a2-3 Gal [KO:K03368] [PATH:rn00603]
R06026  Neu5Ac a2-3 Gal [KO:K03792] [PATH:rn00602]
R06153  Neu5Ac a2-3 Gal [KO:K00781 K03494] [PATH:rn00601]
R05990  Neu5Ac a2-6 Gal [KO:K00778] [PATH:rn00510]
R06215  Neu5Ac a2-6 Gal [PATH:rn00602]
R05911  Neu5Ac a2-6 GalNAc [KO:K03479] [PATH:rn00512]
R05914  Neu5Ac a2-6 GalNAc [KO:K03479] [PATH:rn00512]
R05959  Neu5Ac a2-6 GalNAc [KO:K03373 K03374 K03375 K03376] [PATH:rn00604]
R05940  Neu5Ac a2-8 Neu5Ac [KO:K03371] [PATH:rn00604]
R05943  Neu5Ac a2-8 Neu5Ac [KO:K03369] [PATH:rn00604]
R05947  Neu5Ac a2-8 Neu5Ac [KO:K03371 K03369] [PATH:rn00604]
R05950  Neu5Ac a2-8 Neu5Ac [KO:K03369] [PATH:rn00604]
R05951  Neu5Ac a2-8 Neu5Ac [KO:K03376] [PATH:rn00604]
R05955  Neu5Ac a2-8 Neu5Ac [PATH:rn00604]
R05958  Neu5Ac a2-8 Neu5Ac [KO:K03369] [PATH:rn00604]

Xylosyltransferase reactions
R05925  Xyl b1- Ser [KO:K00771] [PATH:rn00532]
R06016  Xyl b1-2 Man

Other reactions
R06072  GalA a1-4 GalA
R05074  Kdo a2-4 Kdo [KO:K02527] [PATH:rn00540]
R04658  Kdo a2-6 Lipid IV(A) [KO:K02527] [PATH:rn00540]
R04519  MurNAc 1-4 GlcNAc [KO:K03587] [PATH:rn00550]
R04606  [KO:K00748] [PATH:rn00540]
